# HLX
Organism: Homo sapiens
Identifier: Q14774
Protein name: H2.0-like homeobox protein

Regulation collected from pathway and interaction resources:
1. POU5F1 (POU domain, class 5, transcription factor 1) represses transcription of HLX [NTNU.Curated, SIGNOR, TRRUST, DoRothEA confidence D; PMID 17068183]
2. STAT1 (Signal transducer and activator of transcription 1-alpha/beta) regulates transcription of HLX [PAZAR, ReMap, DoRothEA confidence B; PMID 17558387]
3. TRIM28 (Transcription intermediary factor 1-beta) regulates transcription of HLX [PAZAR; PMID 17542650]

Intercellular roles and location: intracellular